MNXR205290: reaction in the MetaNetX namespace

Reaction: 11-hydroperoxy-H4-neuroprostane + 7-peroxy-docosahexaenoate = 2 (4Z,7Z,10Z,13Z,16Z,19Z)-docosahexaenoate + 3 O2
Mass and charge balanced.
Compounds:
- 11-hydroperoxy-H4-neuroprostane (MNXM1560446; vmhM:CE6446), C22H31O6, charge -1, SMILES CC/C=C/C/C=C/C/C=C/CC(/C=C\[C@H]1C2CC(OO2)[C@H]1CCC(=O)[O-])OO
- 7-peroxy-docosahexaenoate (MNXM164389; biggM:CE6426), C22H31O4, charge -1, SMILES CC/C=C/C/C=C/CC/C=C/C=C/C/C=C(/C/C=C/CCC(=O)[O-])OO
- (4Z,7Z,10Z,13Z,16Z,19Z)-docosahexaenoate (MNXM7161; chebi:77016), C22H31O2, charge -1, SMILES CC/C=C\C/C=C\C/C=C\C/C=C\C/C=C\C/C=C\CCC(=O)[O-]
- O2 (MNXM735438; chebi:15379), O2, charge 0, SMILES O=O

The same reaction in each source database:
- VMH HMR_1413: 3 O2 + 2 cervonic acid, C22:6 n-3 => h + 7-peroxy-docosahexaenoate + 11-hydroperoxy-H4-neuroprostane
